Organism: Homo sapiens

Regulation collected from pathway and interaction resources:
1. Signalling regulators without a cited paper, each activates [this gene product]: STIM1, STIM2 [KEGG-MEDICUS]
2. Binding partners, no direction known: ORAI1 [DIP, HINT, IntAct, Lit-BM-17; PMID 19887627, 24954132]

Intercellular roles and location: intracellular, ion channel, plasma membrane, receptor, transmembrane, transporter

Target: ORAI3
Identifier: Q9BRQ5
Protein name: Protein orai-3